1-O-alkylglycero-3-phospho-L-serine
===================================

SwissLipids class SLM:000001169.
Abbreviation: LPS(O-)
Synonyms: Lysophosphatidylserine (O-)
Parent class: Monoalkylglycero-3-phospho-L-serine
Formula: C8H16NO8PR
SMILES: [NH3+][C@@H](COP([O-])(=O)OCC(O)CO[*])C([O-])=O
ChEBI: CHEBI:78880
Subclasses: 1-O-alkyl-sn-glycero-3-phospho-L-serine
Lipid structures in the class: 16